MNXR204640: reaction in the MetaNetX namespace

Reaction: 5-Deoxy-5-fluorocytidine + H(+) + H2O = doxifluridine + NH4(+)
Mass and charge balanced.
Compounds:
- 5-Deoxy-5-fluorocytidine (MNXM1560602; vmhM:do5fctdn), C9H12FN3O4, charge 0, SMILES [H]/N=C1\N=C(O)N([C@H]2O[C@@H](C)[C@H](O)[C@@H]2O)C=C1F
- H(+) (MNXM1; mnx:PROTON), H, charge 1, SMILES [H+]
- H2O (WATER; mnx:WATER), H2O, charge 0, SMILES [H]O[H]
- doxifluridine (MNXM6908; chebi:31521), C9H11FN2O5, charge 0, SMILES C[C@H]1O[C@@H](N2C=C(F)C(=O)NC2=O)[C@H](O)[C@@H]1O
- NH4(+) (MNXM729302; chebi:28938), H4N, charge 1, SMILES [H][N+]([H])([H])[H]

The same reaction in each source database:
- VMH DOFCAH: h + Water + 5-Deoxy-5-fluorocytidine => Ammonium + 5-Deoxy-5-fluorouridine
